Relations of Homo sapiens GTF2E2 in Comparative Toxicogenomics Database, through Pathway Commons

GTF2E2 is affected by 2-methylcholine [PMID 21179406]; 4,4'-sulfonyldiphenol [PMID 31601247]; 5-aza-2'-deoxycytidine [PMID 23300844]; Resveratrol [PMID 12002526, 12569576, 23557933]; aflatoxin B1 [PMID 27153756]; benzo[a]pyrene [PMID 27901495]; bisphenol A [PMID 30903817]; cisplatin [PMID 23300844]; cyclosporin A [PMID 25562108]; deguelin [PMID 33512557]; dicrotophos [PMID 28302478]; ellagic acid [PMID 12002526]; ethyl methanesulfonate [PMID 23649840]; formaldehyde [PMID 23649840]; ivermectin [PMID 32959892]; phenobarbital [PMID 19159669]; picoxystrobin [PMID 33512557]; quercetin [PMID 21632981]; rotenone [PMID 33512557]; valproic acid [PMID 29154799].